myricetin
Sus scrofa, Comparative Toxicogenomics Database, MeSH C040015

Effects on cell and tissue processes:
- myricetin inhibits the reaction [Quercetin inhibits the reaction [lipopolysaccharide, Escherichia coli O111 B4 results in increased positive regulation of nitric oxide biosynthetic process]], in Coronary Vessels (PMID 21375526)
- myricetin inhibits the reaction [Quercetin inhibits the reaction [[lipopolysaccharide, Escherichia coli O111 B4 results in increased positive regulation of nitric oxide biosynthetic process] which results in increased abundance of Nitrites]], in Coronary Vessels (PMID 21375526)
- myricetin inhibits the reaction [15-Hydroxy-11 alpha,9 alpha-(epoxymethano)prosta-5,13-dienoic Acid results in increased positive regulation of vasoconstriction], in Coronary Vessels (PMID 21375526)
- myricetin inhibits the reaction [Potassium Chloride results in increased positive regulation of vasoconstriction], in Coronary Vessels (PMID 21375526)
